MNXR196702: (-)-endo-fenchol dehydrogenase

Reaction: (1S,2S,4R)-endo-fenchol (MNXM1371317) + NAD(P) (MNXM137) = NAD(P)H (MNXM162231) + (1R,4S)-fenchone (MNXM7920)
Not balanced or not checked.
Compounds:
- (1S,2S,4R)-endo-fenchol (MNXM1371317; chebi:15405), C10H18O, charge 0, SMILES CC1(C)[C@@H]2CC[C@@](C)(C2)[C@@H]1O
- NAD(P) (MNXM137; metacycM:NAD-P-OR-NOP), C21H25N7O14P2*, charge -1, SMILES [*]O[C@@H]1[C@H](O)[C@@H](COP(=O)([O-])OP(=O)([O-])OC[C@H]2O[C@@H]([N+]3=CC=CC(C(N)=O)=C3)[C@H](O)[C@@H]2O)O[C@H]1N1C=NC2=C(N)N=CN=C21
- NAD(P)H (MNXM162231; metacycM:NADH-P-OR-NOP), C21H26N7O14P2*, charge -2, SMILES [*]O[C@@H]1[C@H](O)[C@@H](COP(=O)([O-])OP(=O)([O-])OC[C@H]2O[C@@H](N3C=CCC(C(N)=O)=C3)[C@H](O)[C@@H]2O)O[C@H]1N1C=NC2=C1N=CN=C2N
- (1R,4S)-fenchone (MNXM7920; chebi:36612), C10H16O, charge 0, SMILES CC1(C)C(=O)[C@]2(C)CC[C@H]1C2
EC numbers: 1.1.1.-; 1.1.1.322 ((-)-endo-fenchol dehydrogenase)

The same reaction in each source database:
- ModelSEED rxn23270 ((-)-endo-fenchol dehydrogenase; RXN-12955.c): Fenchyl alcohol + NAD-P-OR-NOP = H+ + D-fenchone + NADH-P-OR-NOP
